Putative type II secretion system protein C (gspC, UniProt P45757)

Organism: Escherichia coli K-12

Function:
Involved in a type II secretion system (T2SS, formerly general secretion pathway, GSP) for the export of proteins.

Reactions it takes part in:
Putative type II secretion system protein C => Putative type II secretion system protein C